Automatic matches of the figure's words to Homo sapiens gene names (unchecked): EGF, GRB2, JAK1, RAF1, STAT3, FOS, ELK1, SRF

Caption: EGFR signaling pathway (reprinted with permission from BioCarta Pathways. All rights reserved).
Paper: Antiepidermal Growth Factor Receptor Monoclonal Antibodies: Applications in Colorectal Cancer. Efat Azizi, et al. Chemother Res Pract. 2012;2012:198197. PMC3472558, F1
Pathway figure: EGFR signaling pathway (reprinted with permission from BioCarta Pathways
